# Asfivirus DNA-directed RNA polymerase RPB5
KEGG ortholog K26375
Symbol: D205R

[Functional classification]
  KEGG Orthology (KO) > Brite Hierarchies > Viral protein families > Viral proteins
  Viral proteins > dsDNA viruses > Asfivirus

[Cross-references]
  GO: 0003899

[References]
  Yanez RJ et al. Analysis of the complete nucleotide sequence of African swine fever virus. Virology 208:249-78 (1995) PMID:11831707
